Raloxifene hydrochloride hydrate (JAN)
KEGG drug D10606

Properties
- Formula: C28H27NO4S. HCl. H2O
- Exact mass: 527.1533
- Mol weight: 528.06

Efficacy
- Osteoporosis agent, Selective estrogen receptor modulator (SERM)

Targets
- NR3A (ESR)

Pathways of the targets
- Estrogen signaling pathway (hsa04915)
- Endocrine and other factor-regulated calcium reabsorption (hsa04961)

Class
- Hormonal agent
- DG01619  Estrogen receptor antagonist/modulator
- DG01621  Selective estrogen receptor modulator
- Musculo-skeletal system agent
- DG03232  Osteoporosis agent

Classification
- Anatomical Therapeutic Chemical (ATC) classification > G GENITO URINARY SYSTEM AND SEX HORMONES > G03 SEX HORMONES AND MODULATORS OF THE GENITAL SYSTEM > G03X OTHER SEX HORMONES AND MODULATORS OF THE GENITAL SYSTEM > G03XC Selective estrogen receptor modulators > G03XC01 Raloxifene
- USP drug classification > Hormonal Agents, Stimulant/Replacement/Modifying (Sex Hormones/Modifiers) > Selective Estrogen Receptor Modifying Agents > Raloxifene
- Therapeutic category of drugs in Japan > 3  Agents affecting metabolism > 39  Other agents affecting metabolism > 399  Miscellaneous > 3999  Others
- Drug groups > Hormonal agent > DG01619  Estrogen receptor antagonist/modulator > DG01621  Selective estrogen receptor modulator > DG00476  Raloxifene
- Drug groups > Musculo-skeletal system agent > DG03232  Osteoporosis agent > DG00476  Raloxifene
- Drug classes > Musculo-skeletal system agent > DG03232  Osteoporosis agent
- Target-based classification of drugs > Nuclear receptors > Estrogen like receptors > Estrogen receptor > NR3A (ESR)

Comment
- Benzothiophene derivative
- Therapeutic category: 3999
- ATC code: G03XC01
- Chemical structure group: DG00476
- Product (DG00476): D02217<JP/US> D10606<JP>

Cross-references
- PubChem: 254741568
